Organism: Homo sapiens
Source: OmniPath curated transcription factor targets

Targets, with the resources that list them (2):
- CFLAR (CASP8 and FADD like apoptosis regulator): TRRUST; PMID 17193921
- FADD (Fas associated via death domain): TRRUST; PMID 17193921

Transcription factor: DEDD (death effector domain containing)
